MNXR101161: Lysophospholipase L1 (2-acylglycerophosphoglycerol, n-C18:1) (periplasm)

Reaction: sn-glycero-3-phospho-(1'-rac-glycerol) (MNXM1106891) + (9Z)-octadecenoate (MNXM1364393) + H(+) (MNXM1) = 1-Acyl-sn-glycero-3-phosphoglycerol (n-C18:1) (MNXM739929) + H2O (WATER)
Mass and charge balanced.

The same reaction in each source database:
- BiGG LPLIPAL1G181pp (Lysophospholipase L1 (2-acylglycerophosphoglycerol, n-C18:1) (periplasm)): Glycerophosphoglycerol + H+ + Octadecenoate (n-C18:1) = 1-Acyl-sn-glycero-3-phosphoglycerol (n-C18:1) + H2O H2O
- VMH LPLIPAL1G181: Water + 1-Acyl-sn-glycero-3-phosphoglycerol (n-C18:1) => h + octadecenoate (n-C18:1) + Glycerophosphoglycerol
